Putative model of the inulin and isoprenoid metabolic network in dandelion roots
Development of rubber‐enriched dandelion varieties by metabolic engineering of the inulin pathway. Anna Stolze, et al. Plant Biotechnol J. 2017 Jun;15(6):740-753. PMC5425391, F1

Putative model of the inulin and isoprenoid metabolic network in dandelion roots. Sucrose, either transferred from the apoplast or synthesized from glucose and fructose in the cytosol of the parenchymal root cells, is transported into the vacuole and used as a substrate for inulin biosynthesis. The degradation of inulin by 1‐FEH produces free sucrose and fructose. Sucrose is actively transported through the cytoplasm and apoplast into the laticifers and is used as a precursor via the mevalonate pathway for the synthesis of isopentenyl pyrophosphate (IPP), the basic building block of isoprenoids such as triterpenes and poly(cis‐1,4‐isoprene). F‐6‐P, fructose‐6‐phosphate; G‐1‐P, glucose‐1‐phosphate; GFF, 1‐kestose; MVA, mevalonic acid; DMAPP, dimethylallyl pyrophosphate; FPP, farnesyl pyrophosphate.
